Reaction: flavan-3-ol:NADP+ oxidoreductase
KEGG reaction R06543

## Equation
(-)-Epigallocatechin + 2 NADP+ <=> Delphinidin + 2 NADPH + H+

## Compounds
NADPH (C00005, C21H30N7O17P3)
NADP+ (C00006, C21H29N7O17P3)
H+ (C00080, H)
Delphinidin (C05908, C15H11O7)
(-)-Epigallocatechin (C12136, C15H14O7)

## Substrate-product pairs
NADPH / NADP+ (RC00001)
Delphinidin / (-)-Epigallocatechin (RC01553)

## Pathways
Flavonoid biosynthesis (map00941)
Biosynthesis of secondary metabolites (map01110)

## Enzymes
anthocyanidin reductase [(2R,3R)-flavan-3-ol-forming] (EC 1.3.1.77)

## Orthologs
anthocyanidin reductase (ANR, K08695): Arabidopsis BAN

## Comment
anthocyanidin reductase
BANYULS
